HNRNPL: pathway-derived functional interactions
Reactome functional interaction network. Organism: Homo sapiens.

HNRNPL acts on [catalysis, same complex, shared input] ACIN1, AQR, BCAS2, BUD13, BUD31, C9ORF78, CACTIN, CASC3, CCAR1, CCDC12, CDC40, CDC5L, CHERP, CRNKL1, CTNNBL1, CWC15, CWC22, CWC25, CWC27, DDX41, DDX42, DDX46, DHX16, DHX35, DHX38, DHX8, DNAJC8, EIF4A3, FAM32A, FAM50A, GPATCH1, GPKOW, HSPA8, ISY1, LENG1, MAGOH, MAGOHB, MFAP1, NKAP, NSRP1, PHF5A, PLRG1, PNN, PPIE, PPIG, PPIL1, PPIL2, PPIL3, PPIL4, PPP1R8, PPWD1, PRCC, PRKRIP1, PRPF18, PRPF19, PRPF38A, PUF60, RBM17, RBM22, RBM5, RBM8A, RBMX2, RNF113A, RNPS1, SAP18, SDE2, SF3A1, SF3A2, SF3A3, SF3B1, SF3B2, SF3B3, SF3B4, SF3B5, SF3B6, SLU7, SMNDC1, SNIP1, SNRPA1, SNRPB2, SNRPN, SNW1, STEEP1, SYF2, TCERG1, U2SURP, UBL5, UPF3B, WBP4, WDR70, XAB2, YJU2, ZMAT2, ZNF830.
HNRNPL acts on [catalysis, shared input] CWF19L2, GCFC2, TFIP11.
HNRNPL acts on and is acted on by [catalysis, same complex, shared input] DHX15, PQBP1, SNRPB, SNRPD1, SNRPD2, SNRPD3, SNRPE, SNRPF, SNRPG, WBP11.
HNRNPL is acted on by [expression control] NR3C1.
HNRNPL is functionally linked, without direction, to [same complex, shared input] ALYREF, DDX23, DDX39B, DDX5, DHX9, EFTUD2, GTF2F1, GTF2F2, HTATSF1, IK, LSM2, LSM3, LSM4, LSM5, LSM6, LSM7, LSM8, LUC7L3, MTREX, NCBP1, NCBP2, POLR2A, POLR2B, POLR2C, POLR2D, POLR2E, POLR2F, POLR2G, POLR2H, POLR2I, POLR2J, POLR2K, POLR2L, PPIH, PRP4K, PRPF3, PRPF31, PRPF4, PRPF40A, PRPF6, PRPF8, RBM25, RBM39, RBM42, RBM7, SART1, SF1, SMU1, SNRNP200, SNRNP27, SNRNP40, SNRNP70, SNRPA, SNRPC, SNU13, SRRM1, SRRM2, SRRT, SUGP1, TXNL4A, U2AF1, U2AF1L4, U2AF2, USP39.
HNRNPL is functionally linked, without direction, to [same complex] CD2BP2, CLP1, CPSF1, CPSF2, CPSF3, CPSF4, CPSF6, CPSF7, CSTF1, CSTF2, CSTF2T, CSTF3, ELAVL1, ELAVL2, FIP1L1, FUS, HNRNPA0, HNRNPA1, HNRNPA2B1, HNRNPA3, HNRNPC, HNRNPD, HNRNPF, HNRNPH1, HNRNPH2, HNRNPK, HNRNPM, HNRNPR, HNRNPU, HNRNPUL1, NUDT21, PABPN1, PAPOLA, PCBP1, PCBP2, PCF11, PTBP1, RBMX, SRSF1, SRSF11, SRSF2, SRSF3, SRSF4, SRSF5, SRSF6, SRSF7, SRSF9, SYMPK, WDR33, YBX1.